Trimethoprim
Brachionus koreanus, Comparative Toxicogenomics Database, MeSH D014295

Trimethoprim results in decreased activity of protein:
- ACHE (PMID 24028855)

Trimethoprim results in decreased expression of mRNA:
- ACHE (PMID 24028855)
